cercosporin biosynthetic gene cluster from Cercospora nicotianae (MIBiG BGC0001247)

Organism: Cercospora nicotianae (NCBI taxon 29003)
Biosynthetic class: PKS
Locus: AY649543.1
Annotation: completeness unknown, quality questionable, entry retired (Reference sequence contains only a single gene).

Compounds
- cercosporin: C29H26O10, 534.1526 Da; SMILES COC1=C(C[C@H](C)O)C2=C3C(C[C@H](C)O)=C(OC)C(=O)C4=C3C3=C(OCOC5=C3C2=C(C(O)=C5)C1=O)C=C4O; database ids npatlas:NPA013081, pubchem:90471707

References: PMID 17462021